L-proline biosynthesis III

Organism: Arabidopsis thaliana
Source: AraCyc 15.0

Reactions in order:
1. L-glutamate + ATP => γ-L-glutamyl 5-phosphate + ADP (EC 2.7.2.11; GLUTKIN-RXN)
   enzyme: glutamate 5-kinase, encoded by AT3G55610.1; evidence: computational
2. γ-L-glutamyl 5-phosphate + NADPH + H+ => L-glutamate-5-semialdehyde + phosphate + NADP+ (EC 1.2.1.41; GLUTSEMIALDEHYDROG-RXN)
   enzyme: glutamate-5-semialdehyde dehydrogenase, encoded by AT3G55610.1; evidence: computational
3. L-ornithine + 2-oxoglutarate <=> L-glutamate + L-glutamate-5-semialdehyde (EC 2.6.1.13; ORNITHINE-GLU-AMINOTRANSFERASE-RXN)
   no enzyme is linked to this step in the database
4. L-glutamate-5-semialdehyde <=> H+ + H2O + (S)-1-pyrroline-5-carboxylate (SPONTPRO-RXN; spontaneous)
   part of the overall reaction (S)-1-pyrroline-5-carboxylate + NAD+ + 2 H2O => H+ + L-glutamate + NADH
   enzyme: 1-pyrroline-5-carboxylate dehydrogenase, encoded by AT5G62530.1; located in mitochondrion; evidence: computational
   follows step 2
5. NAD(P)H + (S)-1-pyrroline-5-carboxylate + 2 H+ => L-proline + NAD(P)+ (EC 1.5.1.2; PYRROLINECARBREDUCT-RXN)
   enzyme: pyrroline-5-carboxylate reductase, encoded by P5C1 (AT5G14800.1); evidence: computational, experimental, PMID 8022935

Genes (4): P5CS2, ALDH12A1, P5CR, DELTA-OAT

Identifier: PWY-3341
Pathway class: L-proline Biosynthesis
Evidence: experimental
References: PMID 8022935, 1384052, 9576796, 8103048, 15032841, 12602867, 14742440

Summary:
General Background:

In addition to be a major constituent of proteins, L-proline also acts as an osmotic protectant in bacteria, plants and animals that are under osmotic stress. In Arabidopsis, proline can account for up to 20% of the free amino acid pool after salt stress [PMID 8022935].

There are two alternative routes in proline biosynthesis in higher plants: the L-ornithine and the L-glutamate pathways. It is also known that, as in plants, both ornithine and glutamate are precursors of proline biosynthesis in microorganisms and mammals. The plant glutamate pathway differs from that in bacteria and human. In bacteria and human, the conversion of glutamate to glutamate-5-semialdehyde (GSA) is catalyzed by two enzymes via two consecutive reactions, whereas, in higher plants the conversion is catalyzed by a bi-functional enzyme in a single reaction [PMID 1384052]. Many research activities have been devoted to understand the relative contributions of the two alternative pathways to the increased proline accumulations under stress.

Measurement of free proline content and gene expression and enzyme activity levels from salt-stress treated plants [PMID 9576796] showed that in young Arabidopsis plants, both the ornithine and the glutamate pathways contribute to the increase of proline level during osmotic stress, whereas, in adult plants, only the glutamate pathway plays an important role in proline accumulation. The decreased ornithine aminotransferase (OAT) and increased pyrroline-5-carboxylate synthetase (P5CS) transcripts level in salt-stressed moth bean plants suggested that the glutamate pathway is the major contributor in proline accumulation upon osmotic stress [PMID 8103048]. The same study also found that the glutamate pathway is upregulated under nitrogen limitation, whereas, the ornithine pathway is prominent under high nitrogen input. Studies of transcripts level of P5CS and δ-OAT and their correlations with the free proline content in Medicago, however, suggested that both the ornithine and the glutamate pathways contribute to the osmotic stress-induced proline accumulation [PMID 15032841].

Abscisic acid (ABA) and salt stress stimulate proline biosynthesis in plants [PMID 12602867]. On the other hand, phospholipase D (PLD) was shown a negative regulator of proline biosynthesis in Arabidopsis thaliana [PMID 14742440].

The first reaction catalyzed by P5CS is the rate-limiting step. P5CS is primarily regulated at the transcriptional level[PMID 9351242].
